# ZC3H14
Organism: Homo sapiens
Identifier: Q6PJT7
Protein name: Zinc finger CCCH domain-containing protein 14

Regulation collected from pathway and interaction resources:
1. ATM (Serine-protein kinase ATM) acts on ZC3H14 [SPIKE; PMID 17525332]
2. ATR (Serine/threonine-protein kinase ATR) acts on ZC3H14 [SPIKE; PMID 18077418]
3. AR (Androgen receptor) regulates transcription of ZC3H14 [HTRIdb; PMID 20610535]
4. Binding partners, no direction known: EXOC7 [HPRD, SPIKE; PMID 16189514, 17145710]; KRT20 [HPRD, SPIKE; PMID 16189514, 17145710]

Intercellular roles and location: intracellular